MNXR169660: reaction in the MetaNetX namespace

Reaction: (5Z,8Z,11Z,14Z)-eicosatetraenoate + L-phenylalanine = N-(5Z,8Z,11Z,14Z-eicosatetraenoyl)-L-phenylalanine + H2O
Mass and charge balanced.

The same reaction in each source database:
- Rhea 51312: (5Z,8Z,11Z,14Z)-eicosatetraenoate + L-phenylalanine = N-(5Z,8Z,11Z,14Z-eicosatetraenoyl)-L-phenylalanine + H2O
